Hydrogen Sulfide and Its Donors: Keys to Unlock the Chains of Nonalcoholic Fatty Liver Disease
Hydrogen Sulfide and Its Donors: Keys to Unlock the Chains of Nonalcoholic Fatty Liver Disease. Xianghui Li, et al. Int J Mol Sci. 2022 Oct;23(20):12202. PMC9603526, F2

Pathway of H2S production in mammalian cells.

Possible Homo sapiens genes, matched automatically to the figure's text: CBS, CAT, DAO
